Reaction catalysed:
- 3-oxoisoapionate + H(+) = L-erythrulose + CO2
Rhea reactions: 3-oxoisoapionate + H(+) = L-erythrulose + CO2 (RHEA:57052)
Pathways recorded on its proteins:
- Carbohydrate metabolism (1)

Swiss-Prot proteins (1 in 1 organisms):
- Pectobacterium atrosepticum (strain SCRI 1043 / ATCC BAA-672) (Erwinia carotovora subsp. atroseptica): oiaC (Q6D8V4)

This is EC 4.1.1.120, 3-oxoisoapionate decarboxylase.
Class: Lyases (EC 4.-.-.-) > Carbon-carbon lyases (EC 4.1.-.-) > Carboxy-lyases (EC 4.1.1.-)
